Organism: Homo sapiens

Regulation collected from pathway and interaction resources:
1. RPS27A+UBA1 complex activates [this gene product] [SIGNOR; PMID 34199813]
2. RPS27A+UBA6 complex activates [this gene product] [SIGNOR; PMID 34199813]
3. UBA1+UBA52 complex activates [this gene product] [SIGNOR; PMID 34199813]
4. UBA1+UBB complex activates [this gene product] [SIGNOR; PMID 34199813]
5. UBA1+UBC complex activates [this gene product] [SIGNOR; PMID 34199813]
6. UBA52+UBA6 complex activates [this gene product] [SIGNOR; PMID 34199813]
7. UBA6+UBB complex activates [this gene product] [SIGNOR; PMID 34199813]
8. UBA6+UBC complex activates [this gene product] [SIGNOR; PMID 34199813]
9. Signalling regulators without a cited paper, each activates [this gene product]: SUMO1 [Wang]
10. AR (Androgen receptor) regulates transcription of [this gene product] [HTRIdb; PMID 20610535]
11. Binding partners, no direction known: ARRDC3 [HuRI, IntAct; PMID 25416956, 32296183]; BRCA1 [HINT, Lit-BM-17; PMID 17873885, 19712108, 21965653]; MID1 [HINT, HuRI, IntAct, Lit-BM-17; PMID 21143188, 19549727, 21516116, 25416956, 31515488, 32296183]; MID2 [HINT, HuRI, IntAct; PMID 21143188, 25416956, 32296183]; OTUB1 [HINT, HuRI, IntAct; PMID 26752685, 33961781, 32296183]; RLIM [HINT, Lit-BM-17; PMID 32416094, 18073335, 19549727]; RNF103 [HINT, Lit-BM-17; PMID 18615712, 25224329]; RNF125 [HINT, IntAct; PMID 17460044, 19549727]; RNF14 [HINT, Lit-BM-17; PMID 11322894, 25224329, 19549727]; RNF185 [HuRI, IntAct; PMID 19549727, 32296183]; RNF2 [HuRI, IntAct; PMID 19549727, 32296183]; RNF25 [HINT, IntAct; PMID 33961781, 19549727]; RNF4 [HINT, Lit-BM-17; PMID 25960396, 19549727]; RNF5 [HuRI, IntAct; PMID 19549727, 25416956, 32296183]; RNF8 [HPRD, Lit-BM-17, SPIKE; PMID 11322894, 20023648, 21911360]; TRIM39 [HuRI, IntAct; PMID 19549727, 21516116, 25416956, 31515488]; TRIM50 [HINT, HuRI; PMID 21143188]

Intercellular roles and location: intracellular

Target: UBE2E2
Identifier: Q96LR5
Protein name: Ubiquitin-conjugating enzyme E2 E2